Organism: Homo sapiens

Regulation collected from pathway and interaction resources:
AR (Androgen receptor) regulates transcription of [this gene product] [HTRIdb; PMID 20610535]
Binding partners, no direction known: DEGS1 [HINT, HuRI; PMID 33961781]

Intercellular roles and location: intracellular, transmembrane, transmembrane predicted

Target: ARLN
Identifier: Q8WVX3
Protein name: Sarcoplasmic/endoplasmic reticulum calcium ATPase regulator ARLN